Possible Homo sapiens genes, matched automatically to the figure's text: CGAS, ENPP1, TBK1, IRF3, PDE12

Caption: (a) Scheme of Ectonucleotide pyrophosphatase/phosphodiesterase 1 (ENPP1) function in the cyclic GMP–AMP synthase (cGAS)–stimulator of interferon genes (STING) pathway. (b) Scheme for cyclic dinucleotide signaling and inhibition of cGAS–STING pathway by M. tuberculosis’ cyclic dinucleotide phosphodiesterase (CdnP). b adapted from Reference [] with permission from Springer Nature Limited, Copyright 2016.
Paper: ENPP1, an Old Enzyme with New Functions, and Small Molecule Inhibitors—A STING in the Tale of ENPP1. Kenneth I. Onyedibe, et al. Molecules. 2019 Nov;24(22):4192. PMC6891441, F1
Pathway figure: Scheme of Ectonucleotide pyrophosphatase/phosphodiesterase 1 (ENPP1) function in the cyclic GMP–AMP synthase (cGAS)–stimulator of interferon genes (STING) pathway
